Organism: Homo sapiens

Regulation collected from pathway and interaction resources:
Binding partners, no direction known: YAE1 [BioGRID, HINT, HuRI; PMID 23318452]

Intercellular roles and location: intracellular

Target: LTO1
Identifier: Q8WV07
Protein name: Protein LTO1 homolog